Regulated entity: CISH
Type: protein
Organism: Homo sapiens
Identifier: Q9NSE2
Protein name: Cytokine-inducible SH2-containing protein

Curated causal relations that act on it:
1. FLT3 (Receptor-type tyrosine-protein kinase FLT3) increases the expression of CISH by transcriptional regulation (indirect).
  Evidence (PMID 15769897; Mus musculus): The STAT5 target gene CIS, a member of the suppressor of cytokine signaling (SOCS) protein family, was highly induced by Flt3-ITD
2. STAT5A (Signal transducer and activator of transcription 5A) increases the expression of CISH by transcriptional regulation.
  Evidence (PMID 15769897; Mus musculus): The STAT5 target gene CIS, a member of the suppressor of cytokine signaling (SOCS) protein family, was highly induced by Flt3-ITD